Reaction: (2-Aminoethyl)phosphonate <-> 2-Aminoethylphosphocholate (SABIO-RK)
Pathways: Phosphonate and phosphinate metabolism
KEGG Reaction: R04252